Relations of Homo sapiens MBLAC2 in Comparative Toxicogenomics Database, through Pathway Commons
Gene-to-gene relations here were derived automatically, often by joining two papers through a shared chemical. They need not mean that one gene acts on the other.

MBLAC2 has its expression controlled by TGFB1 [PMID 30165855].
MBLAC2 is affected by 17beta-estradiol [PMID 30165855, 31614463]; 2-palmitoylglycerol [PMID 37199045]; 4,4'-sulfonyldiphenol [PMID 31945527]; N(alpha)-methyl-L-tryptophan [PMID 31054353]; Resveratrol [PMID 23557933]; acetaldehyde [PMID 23416264]; acrylamide [PMID 32763439]; aristolochic acid A [PMID 33212167]; avobenzone [PMID 31016361]; butanal [PMID 26079696]; cisplatin [PMID 27392435]; cyclosporin A [PMID 25562108]; doxorubicin [PMID 29803840]; ethyl methanesulfonate [PMID 23649840]; formaldehyde [PMID 20655997]; iron dichloride [PMID 35984750]; ivermectin [PMID 32959892]; lead(0) [PMID 28903495]; methyl methanesulfonate [PMID 23649840]; methylmercury chloride [PMID 28001369]; quercetin [PMID 21632981]; sunitinib [PMID 31533062]; trichostatin A [PMID 24935251]; valproic acid [PMID 24935251, 29154799].